MNXR188058: reaction in the MetaNetX namespace

Reaction: CO2 + H2O = formate + ATP
Not balanced or not checked.
Compounds:
- CO2 (MNXM13; chebi:16526), CO2, charge 0, SMILES O=C=O
- H2O (WATER; mnx:WATER), H2O, charge 0, SMILES [H]O[H]
- formate (MNXM39; chebi:15740), CHO2, charge -1, SMILES [H]C(=O)[O-]
- ATP (MNXM3; chebi:30616), C10H12N5O13P3, charge -4, SMILES NC1=NC=NC2=C1N=CN2[C@@H]1O[C@H](COP(=O)([O-])OP(=O)([O-])OP(=O)([O-])[O-])[C@@H](O)[C@H]1O

The same reaction in each source database:
- ModelSEED rxn48541: ATP + Formate + H+ = H2O + CO2
